EC 1.3.1.7: meso-tartrate dehydrogenase (BRENDA)
Reaction: meso-tartrate + NAD+ = Dihydroxyfumarate + NADH + H+
Class: Oxidoreductases > Acting on the CH-CH group of donors > With NAD+ or NADP+ as acceptor
Synonyms: tartrate dehydrogenase, TDH
BRENDA pathways: C4 and CAM-carbon fixation; gluconeogenesis
KEGG pathways: Butanoate metabolism; Carbon fixation in photosynthetic organisms; Glyoxylate and dicarboxylate metabolism; Microbial metabolism in diverse environments; Pyruvate metabolism
MetaCyc pathways: C4 photosynthetic carbon assimilation cycle, NAD-ME type; D-malate degradation; L-carnitine degradation II; L-malate degradation II; anaerobic energy metabolism (invertebrates, mitochondrial); chitin deacetylation; gluconeogenesis I

Protein in Escherichia coli: studied in [Beecher 1994, Serfozo 1995]
Reaction and mechanism in Escherichia coli: meso-tartrate + NAD+ = dihydroxyfumarate + NADH + H+ (enzyme catalyzes 3 different chemical reactions from a single active site) [Beecher 1994]
Substrates and products in Escherichia coli: D-malate + 3-acetylpyridine adenine dinucleotide <=> pyruvate + CO2 + reduced 3-acetylpyridine adenine dinucleotide [Beecher 1994]; D-malate + 3-pyridinealdehyde adenine dinucleotide <=> pyruvate + CO2 + reduced 3-pyridinealdehyde adenine dinucleotide [Beecher 1994]; D-malate + NAD+ <=> pyruvate + CO2 + NADH [Beecher 1994, Serfozo 1995]; D-malate + NAD+ <=> pyruvate + CO2 + NADH + H+ [Beecher 1994]; D-malate + thio-NAD+ <=> pyruvate + CO2 + thio-NADH [Beecher 1994]; L-(+)-tartrate + NAD+ -> (3R)-oxaloglycolate + NADH (in presence of Mn2+ and K+ (+)-tartrate is subject to NAD+-dependent oxidation to form oxaloglycolate) [Beecher 1994, Serfozo 1995]; malate + NAD+ -> pyruvate + CO2 + NADH + H+ (oxidative decarboxylation in presence of Mn2+ and K+) [Beecher 1994]; meso-tartrate + 3-acetylpyridine-NAD+ -> D-glycerate + CO2 + ? (3-acetylpyridine-NAD+ is a very slow substrate for TDH) [Beecher 1994]; meso-tartrate + NAD+ -> D-glycerate + CO2 + NADH + H+ (in presence of Mn2+ and K+ reaction requires only catalytic amounts of NAD+) [Beecher 1994]; (2R,3R)-3-bromomalate + NAD+ -> ? + CO2 + NADH (oxidative decarboxylation) [Serfozo 1995]; (2R,3R)-3-chloromalate + NAD+ -> ? + CO2 + NADH (oxidative decarboxylation) [Serfozo 1995]; (2R,3R)-3-fluoromalate + NAD+ -> ? + CO2 + NADH (oxidative decarboxylation) [Serfozo 1995]; (2R,3R)-3-iodomalate + NAD+ -> ? + CO2 + NADH (oxidative decarboxylation) [Serfozo 1995]; (2R,3R)-3-methyltartrate + NAD+ -> ? + CO2 + NADH (oxidative decarboxylation) [Serfozo 1995]; (2R,3R)-3-thiomalate + NAD+ -> ? [Serfozo 1995]; (2R,3S)-3-bromomalate + NAD+ -> ? + CO2 + NADH (oxidative decarboxylation) [Serfozo 1995]; (2R,3S)-3-chloromalate + NAD+ -> ? + CO2 + NADH (oxidative decarboxylation) [Serfozo 1995]; (2R,3S)-3-fluoromalate + NAD+ -> ? + CO2 + NADH (oxidative decarboxylation) [Serfozo 1995]; (2R,3S)-3-iodomalate + NAD+ -> ? + CO2 + NADH (oxidative decarboxylation) [Serfozo 1995]; (2R,3S)-3-methyltartrate + NAD+ -> ? + NADH (simple oxidation) [Serfozo 1995]; (2R,3S)-3-thiomalate + NAD+ -> ? (net non-oxidative decarboxylation) [Serfozo 1995]; malate + NAD+ -> pyruvate + CO2 + NADH + H+ [Serfozo 1995]; meso-tartrate + NAD+ -> D-glycerate + CO2 + NADH + H+ [Serfozo 1995]; 3R-oxaloglycolate, (2R,3S)-3-aminomalate and (2R,3R)-3-aminomalate are no substrates [Serfozo 1995]
Cofactors in Escherichia coli: 3-acetylpyridine adenine dinucleotide (APAD) [Beecher 1994]; 3-pyridinealdehyde adenine dinucleotide (PAAD) [Beecher 1994]; NAD+ [Beecher 1994]; thio-NAD+ [Beecher 1994]
Inhibitors (-) in Escherichia coli: oxalate (time-dependent inhibition) [Beecher 1994]
KM in Escherichia coli: 0.032 mM for D-malate (thio-NAD+ as coenzyme) [Beecher 1994]; 0.049 mM for D-malate (NAD+ as coenzyme) [Beecher 1994]; 0.092 mM for (+)-tartrate (thio-NAD+ as coenzyme) [Beecher 1994]; 0.111 mM for (+)-tartrate (NAD+ as coenzyme) [Beecher 1994]; 0.83 mM for (+)-tartrate [Beecher 1994]; 0.99 mM for D-malate [Beecher 1994]; 1.63 mM for D-malate (3-acetylpyridine-NAD+ as coenzyme) [Beecher 1994]; 2.62 mM for (+)-tartrate (3-acetylpyridine-NAD+ as coenzyme) [Beecher 1994]; 0.011 mM for (2R,3S)-3-bromomalate [Serfozo 1995]; 0.012 mM for (2R,3S)-3-chloromalate [Serfozo 1995]; 0.019 mM for (2R,3S)-3-fluoromalate [Serfozo 1995]; 0.024 mM for (2R,3R)-3-iodomalate [Serfozo 1995]; 0.027 mM for (2R,3S)-3-iodomalate [Serfozo 1995]; 0.05 mM for D-malate [Serfozo 1995]; 0.06 mM for meso-tartrate [Serfozo 1995]; 0.06 mM for (2R,3R)-3-methyltartrate [Serfozo 1995]; 0.07 mM for (2R,3S)-3-methyltartrate [Serfozo 1995]; 0.1 mM for (+)-tartrate [Serfozo 1995]; 0.22 mM for (2R,3R)-3-bromomalate [Serfozo 1995]; 0.27 mM for (2R,3R)-3-chloromalate [Serfozo 1995]; 0.67 mM for (2R,3R)-3-fluoromalate [Serfozo 1995]
kcat in Escherichia coli: 0.417 s-1 for (+)-tartrate [Beecher 1994]; 13.3 s-1 for D-malate [Beecher 1994]
Cloning in Escherichia coli: Escherichia coli cells containing the plasmid pTDH1 which contains the gene encoding TDH under the control of the T7 polymerase promoter [Beecher 1994]; gene encoding TDH cloned into the pET3a expression vector [Serfozo 1995]
Names used in Escherichia coli: tartrate dehydrogenase [Beecher 1994, Serfozo 1995]; TDH [Beecher 1994, Serfozo 1995]

Protein in Pseudomonas putida: A.T.C.C.17642 [Do Nascimento 1975]; studied in [Kohn 1966, Serfozo 1995]
Natural substrates and products in Pseudomonas putida: meso-tartrate + NAD+ <=> dihydroxyfumaric acid + NADH + H+ [Kohn 1966]
Substrates and products in Pseudomonas putida: meso-tartrate + NAD+ -> oxaloglycolate + NADH + H+ [Do Nascimento 1975]; dihydroxyfumaric acid + NADH <=> meso-tartrate + NAD+ [Kohn 1966]; L-(+)-tartrate + NAD+ -> (3R)-oxaloglycolate + NADH [Kohn 1966, Serfozo 1995]
Metals and ions in Pseudomonas putida: Mn2+ (required) [Kohn 1966]
Activators (+) in Pseudomonas putida: mercaptan [Kohn 1966]
KM in Pseudomonas putida: 0.06 mM for NAD+ [Kohn 1966]; 0.15 mM for NAD+ [Kohn 1966]; 0.45 mM for meso-tartrate [Kohn 1966]; 7.2 mM for L(+)-Tartrate [Kohn 1966]
Specific activity in Pseudomonas putida: 0.354 µmol/min/mg [Kohn 1966]
pH optimum in Pseudomonas putida: 6.5 (dihydroxyfumarate and NADH as substrate) [Kohn 1966]; 8.5 (50% of optimal activity at pH 7 and 9) [Kohn 1966]
Crystal structure in Pseudomonas putida: rectangular prisms [Kohn 1966]

Protein in Pseudomonas putida ATCC 17642: A.T.C.C.17642 [Do Nascimento 1975]
Substrates and products in Pseudomonas putida ATCC 17642: meso-tartrate + NAD+ -> oxaloglycolate + NADH + H+ [Do Nascimento 1975]

Protein in Bos taurus: cow [Kohn 1966]
Localisation in Bos taurus: mitochondrion [Kohn 1966]

Protein in Pseudomonas sp. / Pseudomonas sp. A: A [Kohn 1966]
Natural substrates and products in Pseudomonas sp. / Pseudomonas sp. A: meso-tartrate + NAD+ <=> dihydroxyfumaric acid + NADH + H+ [Kohn 1966]

Protein in Rattus norvegicus: rat [Kohn 1966]
Localisation in Rattus norvegicus: mitochondrion [Kohn 1966]

References:
[Do Nascimento 1975] Do Nascimento, K.H.; Davies, D.D. The stereospecificity of sequential nicotinamide-adenine dinucleotide-dependent oxidoreductases in relation to the evolution of metabolic sequences (1975), Biochem. J., 149, 553-557.
[Kohn 1966] Kohn, L.D.; Jakoby, W.B. L- and mesotartaric acid dehydrogenase (crystalline) (1966), Methods Enzymol., 9, 236-240.
[Beecher 1994] Beecher, B.S.; Koder, R.L.; Tipton, P.A. Tartrate dehydrogenase-oxalate complexes: formation of a stable analog of a reaction intermediate complex (1994), Arch. Biochem. Biophys., 315, 255-261.
[Serfozo 1995] Serfozo, P.; Tipton, P.A. Substrate determinants of the course of tartrate dehydrogenase-catalyzed reactions (1995), Biochemistry, 34, 7517-7524.